Type: protein
Organism: Homo sapiens

Curated causal relations that act on it:
NEK2 (Serine/threonine-protein kinase Nek2) up-regulates the activity of [this protein] by phosphorylation.
  Evidence (PMID 26290419; Homo sapiens): Nek2 binds and phosphorylates [this protein]. We also provide evidence that Nek2 dependent phosphorylation induces a conformational change in [this protein] that promotes its activity.

Regulated entity: KIF24
Identifier: Q5T7B8
Protein name: Kinesin-like protein KIF24